Zic3 (MGI:MGI:106676)
Organism: Mus musculus
Type: Gene Ontology causal activity model

Annotated activities:
- Zic3 has RNA polymerase II transcription regulatory region sequence-specific DNA binding [PMID 18298960]
- Zic3 acts causally upstream of or within positive regulation of transcription by RNA polymerase II (input Nodal) [PMID 16496285]
- Zic3 acts causally upstream of or within pattern specification process [PMID 11959836]
- Zic3 acts causally upstream of or within heart looping [PMID 16496285]
- Zic3 acts causally upstream of or within determination of left/right symmetry [PMID 16496285]
- Zic3 acts causally upstream of or within anterior/posterior pattern specification (occurs in brain) [PMID 16496285]
- Zic3 acts causally upstream of or within anterior/posterior pattern specification (occurs in tail neural tube) [PMID 16496285]